MNXR102580: Phosphatidyl-CMP: glycerophosphate phosphatidyltransferase

Reaction: CMP + Phosphatidyl glycerol phosphate = sn-glycerol 3-phosphate + CDP-diacylglycerol(2-)
Not balanced or not checked.
Compounds:
- CMP (MNXM1103302; chebi:60377), C9H12N3O8P, charge -2, SMILES NC1=NC(=O)N([C@@H]2O[C@H](COP(=O)([O-])[O-])[C@@H](O)[C@H]2O)C=C1
- Phosphatidyl glycerol phosphate (MNXM727642; biggM:pgp_cho)
- sn-glycerol 3-phosphate (MNXM66; chebi:57597), C3H7O6P, charge -2, SMILES O=P([O-])([O-])OC[C@H](O)CO
- CDP-diacylglycerol(2-) (MNXM732258; biggM:cdpdag_cho)

The same reaction in each source database:
- BiGG PGPPT_cho (Phosphatidyl-CMP: glycerophosphate phosphatidyltransferase): CMP C9H12N3O8P + H+ + Phosphatidyl glycerol phosphate = Glycerol 3-phosphate + CDP-diacylglycerol(2-)
